Solanimycin B, Solanimycin A biosynthetic gene cluster from Dickeya solani MK10 (MIBiG BGC0002975)

Organism: Dickeya solani MK10 (NCBI taxon 1224151)
Biosynthetic class: NRPS, Type I; PKS, Type I
Locus: CM001839.1, positions 3116954-3141105. Evidence linking the locus to the compound: Gene expression correlated with compound production [doi:10.1128/mbio.02472-22]
Annotation: completeness complete, quality high, entry retired (validation failed).

Compounds
- Solanimycin B: SMILES CNC(=O)C(=C)NC(=O)C(=C)NC(=O)CNC(=O)C(=C)NC(=O)C(=C)NC(=O)C(O)NC(=O)C(N)C(O)\C=C\C=C\C=C\C=C\C=C\C=C\C; structure evidence: MS/MS [doi:10.1128/mbio.02472-22]
- Solanimycin A: SMILES [H]C(NC(=O)C(N)C(O)\C=C\C=C\C=C\C=C\C=C\C=C\C)C(=O)NC(=C)C(=O)NC(=C)C(=O)NCC(=O)NC(=C)C(=O)NC(=C)C(=O)NC; structure evidence: MS/MS [doi:10.1128/mbio.02472-22]

References: doi:10.1128/mbio.02472-22